Pathway: protoporphyrin-IX biosynthesis
Organism: Crocosphaera subtropica (strain ATCC 51142 / BH68) (Cyanothece sp. (strain ATCC 51142))

Class: Porphyrin-containing compound metabolism

Sub-pathway: 5-aminolevulinate from L-glutamyl-tRNA(Glu)
Step 1 of 2: Glutamyl-tRNA reductase, gene hemA (cce_3976), UniProt B1WQ09, EC 1.2.1.70
  (S)-4-amino-5-oxopentanoate + tRNA(Glu) + NADP(+) = L-glutamyl-tRNA(Glu) + NADPH + H(+) [RHEA:12344]
  Evidence for the pathway: by sequence model
Step 2 of 2: Glutamate-1-semialdehyde 2,1-aminomutase, gene hemL (cce_0172), UniProt B1X023, EC 5.4.3.8
  (S)-4-amino-5-oxopentanoate = 5-aminolevulinate [RHEA:14265]
  Cofactors: pyridoxal 5'-phosphate
  Location: Cytoplasm
  Evidence for the pathway: by sequence model

Sub-pathway: coproporphyrinogen-III from 5-aminolevulinate
Step 4 of 4: Uroporphyrinogen decarboxylase, gene hemE (cce_2966), UniProt B1WVY1, EC 4.1.1.37
  uroporphyrinogen III + 4 H(+) = coproporphyrinogen III + 4 CO2 [RHEA:19865]
  Location: Cytoplasm
  Evidence for the pathway: by sequence model
